Organism: Methylocella silvestris (strain DSM 15510 / CIP 108128 / LMG 27833 / NCIMB 13906 / BL2)

Member: 8-amino-7-oxononanoate synthase, gene Msil_2132, UniProt B8ERL9, EC 2.3.1.47
  6-carboxyhexanoyl-[ACP] + L-alanine + H(+) = (8S)-8-amino-7-oxononanoate + holo-[ACP] + CO2 [RHEA:42288]
  Cofactors: pyridoxal 5'-phosphate
  Function: Catalyzes the decarboxylative condensation of pimeloyl-[acyl-carrier protein] and L-alanine to produce 8-amino-7-oxononanoate (AON), [acyl-carrier protein], and carbon dioxide.

Sub-pathway: biotin from 7,8-diaminononanoate
Step 2 of 2: Biotin synthase, gene bioB (Msil_0149), UniProt B8EMZ5, EC 2.8.1.6
  (4R,5S)-dethiobiotin + (sulfur carrier)-SH + 2 reduced [2Fe-2S]-[ferredoxin] + 2 S-adenosyl-L-methionine = (sulfur carrier)-H + biotin + 2 5'-deoxyadenosine + 2 L-methionine + 2 oxidized [2Fe-2S]-[ferredoxin] [RHEA:22060]
  Cofactors: [4Fe-4S] cluster, [2Fe-2S] cluster
  Function: Catalyzes the conversion of dethiobiotin (DTB) to biotin by the insertion of a sulfur atom into dethiobiotin via a radical-based mechanism.
  Evidence for the pathway: by sequence model

Pathway: biotin biosynthesis (cofactor biosynthesis) in Methylocella silvestris (strain DSM 15510 / CIP 108128 / LMG 27833 / NCIMB 13906 / BL2).
